Pathway figure: Scheme showing probable mechanism by which diabetogenic viruses, streptozotocin (STZ), and alloxan induce the development of type 1 diabetes mellitus (type 1 DM)
Paper: Is There a Role for Bioactive Lipids in the Pathobiology of Diabetes Mellitus?. Undurti N. Das. Front Endocrinol (Lausanne). 2017;8:182. PMC5539435, F1
Candidate Homo sapiens genes, from OCR of the figure and alias matching: IRF6, IL1A, ST3GAL4, IL4, IL1B, TNF, IL2

Caption: Scheme showing probable mechanism by which diabetogenic viruses, streptozotocin (STZ), and alloxan induce the development of type 1 diabetes mellitus (type 1 DM). The same mechanism may occur in non-obese diabetic (NOD) and other animals that are known to develop type 1 DM. Bacterial endotoxin lipopolysaccharide (LPS), an agonist of toll-like receptor-4 (TLR-4), inhibits type 1 DM. LPS administered to NOD mice during the prediabetic state delays the onset and decreases the incidence of diabetes. A multiple-injection protocol of LPS is more effective than a single LPS intervention. LPS administration suppresses spleen T lymphocyte proliferation, increases the generation of T regulatory cells [indicated as (+) in the figure], and reduces the synthesis of T-helper 1 pro-inflammatory cytokines [indicated as (−) in the figure], and downregulates TLR-4 and its downstream MyD88-dependent signaling pathway and enhances IL-4 and IL-10. Multiple injections of LPS induce tolerogenic dendritic cell (DC) subset with low TLR-4 expression and, thus, prevent development of type 1 DM in NOD diabetic mice see text, Figure , and Wang et al. (). Alloxan and STZ and other diabetogenic molecules, including viruses, may block activity of desaturases and, thus, decrease the formation of arachidonic acid, eicosapentaneoic acid, and docosahexaenoic acid that, in turn, leads to deficiency of lipoxins, resolvins, protectins, and maresins, potent anti-inflammatory substances. Polyunsaturated fatty acid and their products may alter gut microbiota and regulate Treg and Teff cells. Bioactive lipids inhibit production of pro-inflammatory cytokines and possess cytoprotective actions that may explain their ability to prevent type 1 DM (see Figures –).
